# N-(Sulfonatooxy)alkanimidothioate <=> Isothiocyanate + Sulfate
KEGG reaction R13780

## Equation
N-(Sulfonatooxy)alkanimidothioate <=> Isothiocyanate + Sulfate
